Caption: Metabolic map of central carbon metabolism of Rhizobium leguminosarum bv. viciae 3841. Interconnections between the Embden-Meyerhof-Parnas pathway, Entner-Doudoroff pathway, Pentose Phosphate pathway, and Tri-Carboxylic Acid cycle were based on the proposed central carbon metabolism of Sinorhizobium meliloti and Agrobacterium tumefaciens (Fuhrer et al., ; Geddes and Oresnik, ). Amino acid precursors are indicated in bold text. The impact of mutations in each metabolic step on growth were determined by contrasting results from TY and VMM-mannitol INSeq experiments. Genes observed to be growth defective or essential exclusively on VMM-Mannitol were concluded to be involved in central carbon metabolism of mannitol. Genes observed to be GD or ES on TY and VMM-mannitol were grouped, and assumed to have roles in central carbon metabolism that were not mannitol dependent.
Paper: The Use of Transposon Insertion Sequencing to Interrogate the Core Functional Genome of the Legume Symbiont Rhizobium leguminosarum. Benjamin J. Perry, et al. Front Microbiol. 2016;7:1873. PMC5118466, F4
Pathway figure: Metabolic map of central carbon metabolism of Rhizobium leguminosarum bv
